(3R)-hydroxy-(11Z,17Z)-14R-hydroxy-icosa-11,17-dienoyl-CoA (cpd34130) in ModelSEED biochemistry

formula C41H66N7O19P3S, charge -4, mass 1085.989; SMILES CC/C=C\CC[C@@H](O)C/C=C\CCCCCCC[C@@H](O)CC(=O)SCCNC(=O)CCNC(=O)[C@H](O)C(C)(C)COP(=O)([O-])OP(=O)([O-])OC[C@H]1O[C@@H](n2cnc3c(N)ncnc32)[C@H](O)[C@@H]1OP(=O)([O-])[O-]; InChIKey XTSCLYCOOJHTTR-KTFRUSDTSA-J

Synonyms: (3R)-hydroxy-auricoloyl-CoA

MetaCyc CPD-17402

Consumed in:
- (3R)-hydroxy-(11Z,17Z)-14R-hydroxy-icosa-11,17-dienoyl-CoA <=> H2O + (2E,11Z,17Z)-14R-hydroxy-icosa-11,17-trienoyl-CoA (rxn41154)
- NADP + (3R)-hydroxy-(11Z,17Z)-14R-hydroxy-icosa-11,17-dienoyl-CoA <=> NADPH + H+ + 3-oxo-(11Z,17Z)-14R-hydroxy-icosa-11,17-dienoyl-CoA (rxn41626)